Caption: Immune cell trafficking and functional modulation along the gut–lung axis in ALI/ARDS. This schematic summarizes the origin, key trafficking signals, and net effects of major immune cell populations involved in the gut-lung axis. Solid arrows indicate mechanisms supported by multiple experimental studies; dashed arrow indicates a process of migration or secretion. Microbial-derived SCFAs regulate macrophage activity and inhibit NF-κB and NLRP3 inflammasome activation, thereby attenuating pulmonary inflammation. B cells differentiate into ASCs that produce IgA, which can promote NET formation—an early protective mechanism against pathogens such as SARS-CoV-2, though potentially pathogenic during later disease stages. Gut-derived ILCs, including ILC2 and ILC3, migrate to the lungs in response to microbial cues. ILC3-derived IL-22 contributes to neonatal lung defense, while γδ T cells migrate via the Wnt/β-catenin pathway and exacerbate lung injury through IL-17A production. T helper Th1, Th17 and regulatory T Treg cells are also modulated by microbial metabolites, influencing systemic immune responses. The balance of Th17/Treg cells, shaped by microbial products and cytokine signaling, is crucial in modulating lung inflammation and injury. ASCs: Antibody-secreting cells; IECs: Intestinal epithelial cells; ILCs: Innate Lymphoid Cells; NETs: Neutrophil Extracellular Traps; SCFAs: Short-Chain Fatty Acids; Treg: Regulatory T cell; Th1(17): T Helper 1(17) cell
Paper: Gut microbiota and metabolites in acute lung injury: mechanisms and therapeutic perspectives. Shuyuan Yi, et al. Respir Res. 2026 Jan 24;27(NA). PMC12914935, F2
Pathway figure: Immune cell trafficking and functional modulation along the gut–lung axis in ALI/ARDS
